# (Man)1 (*)2
KEGG glycan G10532

Properties:
- Composition: (Man)1 (*)2

Comment:
- Same as: C02492

Cross-references:
- GlyTouCan: G40314ZR
